Participants:
- epitestosterone 17-sulfate [epitestosterone sulfate(1−)] (outside): CHEBI:190485; formula C19H27O5S, charge -1; SMILES C[C@]12CC[C@H]3[C@@H](CCC4=CC(=O)CC[C@@]43C)[C@@H]1CC[C@H]2OS(=O)(=O)[O-]
- 2 x Na(+) [sodium(1+)] (outside): CHEBI:29101; formula Na, charge 1; SMILES [Na+]
- epitestosterone 17-sulfate [epitestosterone sulfate(1−)] (inside): CHEBI:190485; formula C19H27O5S, charge -1; SMILES C[C@]12CC[C@H]3[C@@H](CCC4=CC(=O)CC[C@@]43C)[C@@H]1CC[C@H]2OS(=O)(=O)[O-]
- 2 x Na(+) [sodium(1+)] (inside): CHEBI:29101; formula Na, charge 1; SMILES [Na+]
Reaction SMILES (left to right): [H][C@@]12CCC3=CC(=O)CC[C@]3(C)[C@@]1([H])CC[C@]1(C)[C@H](OS(=O)(=O)[O-])CC[C@@]21[H].[Na+].[Na+]>>[H][C@@]12CCC3=CC(=O)CC[C@]3(C)[C@@]1([H])CC[C@]1(C)[C@H](OS(=O)(=O)[O-])CC[C@@]21[H].[Na+].[Na+]
Status: approved, transport across a membrane, chemically balanced.

Enzymes curated in Swiss-Prot (4 proteins, 4 organisms):
- Homo sapiens (Human): SLC10A6, Sodium-dependent organic anion transporter (Q3KNW5; experimental; PMID:28951227)
- Bos taurus (Bovine): SLC10A6, Sodium-dependent organic anion transporter (A6QP84; by similarity)
- Mus musculus (Mouse): Slc10a6, Sodium-dependent organic anion transporter (Q9CXB2; by similarity)
- Rattus norvegicus (Rat): Slc10a6, Sodium-dependent organic anion transporter (Q70EX6; by similarity)

Literature: PMID:28951227

These participants make up RHEA:71371: epitestosterone 17-sulfate(out) + 2 Na(+)(out) = epitestosterone 17-sulfate(in) + 2 Na(+)(in)
